A lipid-related gene of Caenorhabditis elegans (LIPID MAPS Proteome Database).

Function: May act as a receptor for the endocytosis of extracellular ligands such as chylomicron remnants, protease- inhibitor complexes and vitellogenin.
Similarity: Belongs to the LDLR family. {ECO:0000305}.
Similarity: Contains 17 EGF-like domains. {ECO:0000255 PROSITE- ProRule:PRU00076}.
Similarity: Contains 30 LDL-receptor class B repeats. {ECO:0000255 PROSITE-ProRule:PRU00461}.
Similarity: Contains 35 LDL-receptor class A domains. {ECO:0000255 PROSITE-ProRule:PRU00124}.
Subcellular Location: Membrane; Single-pass type I membrane protein. Membrane, coated pit.
KEGG pathways: Hedgehog signaling pathway
GO function: calcium ion binding (IEA); sterol transporter activity (IMP)
GO process: ecdysis, collagen and cuticulin-based cuticle (IMP); endocytosis (IEA); nematode larval development (IMP); positive regulation of locomotion (IMP); positive regulation of multicellular organism growth (IMP); regulation of cell migration (IGI); sterol transport (IMP)
GO component: apical plasma membrane (IDA); coated pit (IEA); endocytic vesicle (IDA); integral component of membrane (IEA)
Domains: EGF-like calcium-binding domain; EGF-like calcium-binding, conserved site; EGF-like, conserved site; Epidermal growth factor-like domain; Insulin-like growth factor binding protein, N-terminal; LDLR class B repeat; Low-density lipoprotein (LDL) receptor class A repeat; Low-density lipoprotein (LDL) receptor class A, conserved site; Six-bladed beta-propeller, TolB-like

Name of this entry: lrp-1, Protein LRP-1 (Caenorhabditis elegans).